# Phenylpropanolamine
KEGG compound C07911
Also called: (+/-)-Phenylpropanolamine; (R*,S*)-(+/-)-alpha-(1-Aminoethyl)benzenemethanol; (+/-)-Norephedrine

Properties:
  Formula: C9H13NO
  Exact mass: 151.0997
  Mol weight: 151.2056

Comment:
  (+)-Norephedrine
  (-)-Norephedrine
  Same as: D08368

Cross-references:
  CAS: 14838-15-4
  PubChem: 10113
  NIKKAJI: J252.830D
